L-2,3-diaminopropanoate:citrate ligase (AMP, 2-[(L-alanin-3-ylcarbamoyl)methyl]-2-hydroxybutanedioate-forming)
KEGG reaction R12308

Equation:
ATP + L-2,3-Diaminopropanoate + Citrate <=> AMP + Diphosphate + 2-[(L-Alanin-3-ylcarbamoyl)methyl]-2-hydroxybutanedioate

Compounds:
* ATP (C00002, C10H16N5O13P3)
* Diphosphate (C00013, H4P2O7)
* AMP (C00020, C10H14N5O7P)
* Citrate (C00158, C6H8O7)
* L-2,3-Diaminopropanoate (C03401, C3H8N2O2)
* 2-[(L-Alanin-3-ylcarbamoyl)methyl]-2-hydroxybutanedioate (C22072, C9H14N2O8)

Substrate-product pairs:
* Citrate / 2-[(L-Alanin-3-ylcarbamoyl)methyl]-2-hydroxybutanedioate (RC00090)
* L-2,3-Diaminopropanoate / 2-[(L-Alanin-3-ylcarbamoyl)methyl]-2-hydroxybutanedioate (RC00096)

Pathways:
* Biosynthesis of various siderophores (map00975)
* Metabolic pathways (map01100)
* Biosynthesis of secondary metabolites (map01110)

Modules:
* Staphyloferrin B biosynthesis, L-serine => staphyloferrin B (M00875)

Enzymes:
* L-2,3-diaminopropanoate---citrate ligase (EC 6.3.2.54)

Orthologs:
* L-2,3-diaminopropanoate---citrate ligase (sbnE, K23372)
